Source: MetaCyc pathway diagram

Processes:
1. taxiphyllin + H2O => 4-hydroxybenzaldehyde + D-glucopyranose + hydrogen cyanide
   catalysed by: taxiphyllin glucosidase

The pathway described above is: taxiphyllin bioactivation

Identifier: PWY-7089
